Arabidopsis thaliana: enzymatic reactions outside pathways, EC 1.14 (part 1 of 3)

Source: AraCyc

Reactions (part 1 of 3):
- a C27 steroid + dioxygen + a reduced [NADPH-hemoprotein reductase] => a (22S)-22-hydroxy-C27-steroid + H2O + an oxidized [NADPH-hemoprotein reductase] (EC 1.14.14.178; RXN-22826)
   enzyme: steroid 22S-hydroxylase, encoded by AT5G14400
   enzyme: steroid 22α-hydroxylase, encoded by CYP90B1 (AT3G50660); evidence: PMID 16460510, 11489171, 11319239, 12350224. Note: In Arabidopsis DWF4 encodes a cytochrome P450 monooxygenases described as a steroid 22α hydroxylase [PMID 11489171]. The phenotype of Arabidopsis dwf4 mutant plants, shown to accumulate 22α-hydroxylated precursors, is rescued by feeding of 22α-hydroxylated brassinosteroids to the mutant plants. Similarly, the ectopic overexpression of the DWF4 cDNA [PMID 11489171] increases the levels of 22α-hydroxylated brassinosteroids. Brassinazole, a triazole-type brassinosteroid biosynthesis inhibitor inducing dwarfism in various plant species, was shown to inhibit hydroxylation of brassinosteroids at position C-22 by binding the DWF4 protein. Key notes on the enzyme: Addition of brassinazole to the E.coli-expressed recombinant DWF4 protein induced a type II absorbance shift of the heme Soret band from 416 to 421 nm, indicating that the triazole group of brassinazole directly coordinates with the heme iron of DWF4. The dissociation constant Kd for brassinazole is 1.05 μM [PMID 11319239]. Similarly, the triazole-type fungicide triadimefon was shown to induce a brassinosteroid-deficient phenotype and to bind the DWF4 protein (Kd=2.5 μM) [PMID 12350224]. In both experiments, the recombinant DWF4 proteins was unable to catalyze the conversion of campesterol to its hydroxylated form. The lack of electron-transport system (NADPH-cytochrome P450 reductase, cytochrome b5, NADH- cytochrome b5 reductase) in E.coli was postulated to be the cause of this observation [PMID 12350224, 11319239]. In a recent report, however, the gene was reported to have been expressed in E. coli from which it was partially purified [PMID 16460510]. The recombinant protein was able to catalyze the hydroxylation of a variety of C27, C28 and C29 sterols: cholesterol (C27) was the best substrate, followed by campesterol (C28), while sitosterol (C29) was a poor substrate [PMID 16460510].
- a C29 steroid + dioxygen + a reduced [NADPH-hemoprotein reductase] => a (22S)-22-hydroxy-C29-steroid + H2O + an oxidized [NADPH-hemoprotein reductase] (EC 1.14.14.178; RXN-22827)
   enzyme: steroid 22S-hydroxylase, encoded by AT5G14400
   enzyme: steroid 22α-hydroxylase, encoded by CYP90B1 (AT3G50660); evidence: PMID 16460510, 11489171, 11319239, 12350224. Note: In Arabidopsis DWF4 encodes a cytochrome P450 monooxygenases described as a steroid 22α hydroxylase [PMID 11489171]. The phenotype of Arabidopsis dwf4 mutant plants, shown to accumulate 22α-hydroxylated precursors, is rescued by feeding of 22α-hydroxylated brassinosteroids to the mutant plants. Similarly, the ectopic overexpression of the DWF4 cDNA [PMID 11489171] increases the levels of 22α-hydroxylated brassinosteroids. Brassinazole, a triazole-type brassinosteroid biosynthesis inhibitor inducing dwarfism in various plant species, was shown to inhibit hydroxylation of brassinosteroids at position C-22 by binding the DWF4 protein. Key notes on the enzyme: Addition of brassinazole to the E.coli-expressed recombinant DWF4 protein induced a type II absorbance shift of the heme Soret band from 416 to 421 nm, indicating that the triazole group of brassinazole directly coordinates with the heme iron of DWF4. The dissociation constant Kd for brassinazole is 1.05 μM [PMID 11319239]. Similarly, the triazole-type fungicide triadimefon was shown to induce a brassinosteroid-deficient phenotype and to bind the DWF4 protein (Kd=2.5 μM) [PMID 12350224]. In both experiments, the recombinant DWF4 proteins was unable to catalyze the conversion of campesterol to its hydroxylated form. The lack of electron-transport system (NADPH-cytochrome P450 reductase, cytochrome b5, NADH- cytochrome b5 reductase) in E.coli was postulated to be the cause of this observation [PMID 12350224, 11319239]. In a recent report, however, the gene was reported to have been expressed in E. coli from which it was partially purified [PMID 16460510]. The recombinant protein was able to catalyze the hydroxylation of a variety of C27, C28 and C29 sterols: cholesterol (C27) was the best substrate, followed by campesterol (C28), while sitosterol (C29) was a poor substrate [PMID 16460510].
- zeaxanthin + 4 reduced ferredoxin [iron-sulfur] cluster + 4 H+ + 2 dioxygen => violaxanthin + 4 oxidized ferredoxin [iron-sulfur] cluster + 2 H2O (EC 1.14.15.21; RXN-13193)
   enzyme: zeaxanthin epoxidase, encoded by ABA1 (AT5G67030.1), AT5G02090, AT2G21530
- N,N-dimethylaniline + dioxygen + NADPH + H+ => N,N-dimethylaniline-N-oxide + H2O + NADP+ (EC 1.14.13.8; 1.14.13.8-RXN)
   enzyme: Flavin-containing monooxygenase FMO GS-OX4, encoded by GS-OX4 (AT1G62570); evidence: PMID 18799661
   enzyme: flavin-containing monooxygenase, encoded by AT1G62620, AT1G63370, AT1G12200, AT1G63340, AT5G61290, AT1G19250, AT1G12130, AT1G62600, AT5G45180, AT1G12160, AT1G62580, AT1G63390
   enzyme: Flavin-containing monooxygenase FMO GS-OX1, encoded by GS-OX1 (AT1G65860)
   enzyme: Flavin-containing monooxygenase FMO GS-OX3, encoded by GS-OX3 (AT1G62560)
- a [histone H3]-N6,N6-dimethyl-L-lysine-4 + H2O + an oxidized electron acceptor => a [histone H3]-L-lysine-4 + formaldehyde + a reduced electron acceptor (EC 1.14.99.66; RXN-20644)
   enzyme: [histone-H3]-N(6),N(6)-dimethyl-L-lysine(4) FAD-dependent demethylase, encoded by AT3G10390, AT4G16310, AT3G13682, AT1G62830
- chlorophyllide a + 2 dioxygen + 2 NADPH + 2 H+ => chlorophyllide b + 3 H2O + 2 NADP+ (EC 1.14.13.122; RXN-13398)
   enzyme: chlorophyllide a oxygenase, encoded by AT4G25650
   enzyme: chlorophyllide a oxygenase, encoded by CAO (AT1G44446); evidence: PMID 16537436, 10468639, 10758481, 16113212. Note: The Arabidopsis thaliana enzyme, encoded by the AtCAO gene, was shown through the study of Arabidopsis mutants to be involved in the biosynthesis of chlorophyll b [PMID 10468639]. Although the protein was initially thought to be a chlorophyll a oxygenase, it was recently shown to catalyze the hydrozylation of chlorophyllide a rather than that of chlorophyll a and has therefore been termed chlorophyllide a oxygenase (CAO) [PMID 16113212]. This enzyme catalyzes an unusual two-step monooxygenase conversion of chlorophyllide a to chlorophyllide b via 7-OH-chlorophyllide a [PMID 16113212]. Small amounts of this compound were detected when the recombinant CAO was expressed in E. coli. No trace of b-compounds were found when chlorophyll a and protochlorophyllide a were used as substrates with the recombinant enzyme. Study of the AtCAO mutants shown that Rieske-, as well as the mononuclear non-heme Fe-binding sites are important for proper gene function [PMID 10468639]. Partial deletion of AtCAO results in the complete absence of chlorophyll b.
- a phytoceramide + dioxygen + a ferrocytochrome b5 + H+ => an (8Z)-4-hydroxy-sphing-8-enine-ceramide + a ferricytochrome b5 + H2O (EC 1.14.19.29; RXN-16375)
   enzyme: Delta(8)-fatty-acid desaturase 1, encoded by AT3G61580. Note: The N-terminal sequence of the Arabidopsis protein is characteristic of cytochrome b5. Cytochrome b5 is the electron donor of many known desaturases. The fusion of cytochrom b5 with delta-8 sphingolipid desaturase may be a functional advantage. Heterologous expressing of the protein in yeast demonstrated that it is capable to convert the endogenous C18 phytosphinganine to phytosphingenine. Two regioisomeric phytosphingenines were formed with a 3:1 ratio of delta-8 and delta-9 double bonds. The enzyme is stereo-unselective and the desaturation products contain both cis- and trans-isomers. Note that the delta-9 regioisomers formed in the yeast transformants are not found in natural plant long chain bases. It was later indicated to be artifacts of analysis.
   enzyme: sphingolipid 8-(E/Z)-desaturase, encoded by AT2G46210
- a [procollagen]-L-proline + 2-oxoglutarate + dioxygen => a [procollagen] trans 4-hyroxy-L-proline + succinate + CO2 (EC 1.14.11.2; 1.14.11.2-RXN)
   enzyme: procollagen-proline 4-dioxygenase, encoded by AT4G33910, AT5G66060, AT3G06300, AT2G43080, AT4G35810, AT1G20270, AT3G28480, AT5G18900, AT2G23096, AT4G35820, AT2G17720, AT3G28490, AT4G25600
- a [histone H3] N6,N6,N6-trimethyl-L-lysine-27 + 2-oxoglutarate + dioxygen => a [histone H3] N6-methyl-L-lysine-27 + formaldehyde + succinate + CO2 (EC 1.14.11.68; RXN-20640)
   enzyme: [histone H3]-trimethyl-L-lysine(27) demethylase, encoded by AT3G45880, AT5G19840, AT3G20810, AT3G48430
- phytanoyl-CoA + 2-oxoglutarate + dioxygen => 2-hydroxyphytanoyl-CoA + succinate + CO2 (EC 1.14.11.18; 1.14.11.18-RXN)
   enzyme: phytanoyl-CoA dioxygenase, encoded by AT2G01490
- thebaine + 2-oxoglutarate + dioxygen => neopinone + formaldehyde + succinate + CO2 (EC 1.14.11.31; RXN-8147)
   enzyme: thebaine 6-O-demethylase, encoded by AT5G20550, AT5G20400, AT1G49390, AT5G54000, AT1G17010, AT3G19010, AT1G17020
- (+)-pinoresinol + a reduced [NADPH-hemoprotein reductase] + dioxygen => (+)-piperitol + an oxidized [NADPH-hemoprotein reductase] + H2O (EC 1.14.19.74; RXN-8695)
   enzyme: (+)-piperitol/(+)-sesamin synthase, encoded by AT1G66540, AT2G23220, AT5G36220, AT4G37360, AT5G10600, AT4G37340, AT2G23190
- a [procollagen]-L-proline + 2-oxoglutarate + dioxygen => a [procollagen]-trans-3-hydroxy-L-proline + succinate + CO2 (EC 1.14.11.7; PROCOLLAGEN-PROLINE-3-DIOXYGENASE-RXN)
   enzyme: procollagen-proline 3-dioxygenase, encoded by AT1G68080
- (2R,3S,4S)-leucocyanidin + 2-oxoglutarate + dioxygen => H+ + cyanidin + succinate + CO2 + 2 H2O (EC 1.14.20.4; RXN-602)
   enzyme: leucoanthocyanidin dioxygenase, encoded by AT4G22880; evidence: PMID 9112784. Note: Cloned and characterized in [PMID 9112784] (cloning based on EST YAY780).
- an (E)-ω-(methylsulfanyl)alkanal oxime + dioxygen + a reduced [NADPH-hemoprotein reductase] + glutathione => an (E)-1-(glutathion-S-yl)-N-hydroxy-ω-(methylsulfanyl)alkan-1-imine + H2O + an oxidized [NADPH-hemoprotein reductase] (EC 1.14.14.43; RXN-18171)
   enzyme: CYP83A1, encoded by AT4G13770.1
- a (2R,3R)-dihydroflavonol + 2-oxoglutarate + dioxygen <=> a flavonol + succinate + CO2 + H2O (EC 1.14.20.6; RXN-17679)
   enzyme: Flavonol synthase/flavanone 3-hydroxylase, encoded by FLS (AT5G08640); evidence: PMID 9112784, 12126705. Note: The gene encoding the flavonol synthase (FLS) involved in flavonoid biosynthesis was identified in Arabidopsis thaliana [PMID 9112784]. The enzyme was recombinant expressed in E. coli and characterized. The purified enzyme catalyzed the formation of quercetin and kaempferol from its corresponding dihydroflavonol precursors [PMID 12126705].
   enzyme: flavonol synthase, encoded by AT5G48020, AT5G63580, AT3G49620, AT5G43935, AT5G63600, AT5G63595, AT3G49630, AT3G50210, AT5G63590, AT2G06960, AT3G46500
- magnesium-protoporphyrin IX 13-monomethyl ester + 3 NADPH + 2 H+ + 3 dioxygen => 3,8-divinyl protochlorophyllide a + 3 NADP+ + 5 H2O (EC 1.14.13.81; RXN-13191)
   enzyme: Magnesium-protoporphyrin IX monomethyl ester [oxidative] cyclase, chloroplastic, encoded by CHL27 (AT3G56940); located in chloroplast thylakoid membrane; evidence: PMID 14673103, 3202840. Note: Arabidopsis thaliana mutants (chl27-as)affected in the AtCHL27 gene accumulate magnesium-protoporphyrin IX monomethyl ester (MgPMME) whilst the major compounds in extracts of wildtype plants was identified as protochlorophyllide (Pchlide), demonstrating that those mutant plants are blocked at the cyclase step [PMID 14673103]. The aerobic cyclase reaction involves three proposed steps including i) the stereospecific hydroxylation of the methyl-esterified ring C propionate followed by ii) the oxidation of the alcohol to the corresponding ketone; the activated methylene group reacts with the γ-meso carbon of the porphyrin nucleus in an oxidative reaction involving the removal of two H to yield ring E [PMID 3202840]. Although the study of the chl27-as mutants could not dismiss the involvement of AtCHL27 in regulatory rather than chemical functions, the predicted iron-containing active site and conserved cysteines of AtCHL27 suggests an involvement in the latter [PMID 14673103].
   enzyme: magnesium-protoporphyrin IX monomethyl ester (oxidative) cyclase, encoded by AT5G58250
- chlorophyllide a2 + dioxygen + NADPH + H+ => chlorophyllide b2 + H2O + NADP+ (EC 1.14.13.122; RXN-21287)
   enzyme: chlorophyllide a oxygenase, encoded by AT4G25650
   enzyme: chlorophyllide a oxygenase, encoded by CAO (AT1G44446); evidence: PMID 16537436, 10468639, 10758481, 16113212. Note: The Arabidopsis thaliana enzyme, encoded by the AtCAO gene, was shown through the study of Arabidopsis mutants to be involved in the biosynthesis of chlorophyll b [PMID 10468639]. Although the protein was initially thought to be a chlorophyll a oxygenase, it was recently shown to catalyze the hydrozylation of chlorophyllide a rather than that of chlorophyll a and has therefore been termed chlorophyllide a oxygenase (CAO) [PMID 16113212]. This enzyme catalyzes an unusual two-step monooxygenase conversion of chlorophyllide a to chlorophyllide b via 7-OH-chlorophyllide a [PMID 16113212]. Small amounts of this compound were detected when the recombinant CAO was expressed in E. coli. No trace of b-compounds were found when chlorophyll a and protochlorophyllide a were used as substrates with the recombinant enzyme. Study of the AtCAO mutants shown that Rieske-, as well as the mononuclear non-heme Fe-binding sites are important for proper gene function [PMID 10468639]. Partial deletion of AtCAO results in the complete absence of chlorophyll b.
- L-phenylalanine + 2 reduced [NADPH-hemoprotein reductase] + 2 dioxygen => (E)-phenylacetaldehyde oxime + 2 oxidized [NADPH-hemoprotein reductase] + 3 H2O + CO2 (EC 1.14.14.40; RXN-4602)
   enzyme: L-phenylalanine N-hydroxylase, encoded by AT5G35917
   enzyme: L-phenylalanine N-monooxygenase, encoded by CYP79A2 (AT5G05260). Note: CYP79A2 has a narrow substrate specificity. Neither tyrosine, tryptophan, methionine, nor homophenylalanine is metabolized by it. Tween 80, at a final concentration of 0.083% (v/v) stimulates the enzyme activity by 1.5 fold. Reduced glutathione, at a final concentration of 3 mM, also stimulates the enzyme activity.
   enzyme: phenylalanine N-monooxygenase, encoded by AT5G35920
- pseudobaptigenin + a reduced [NADPH-hemoprotein reductase] + dioxygen => 2'-hydroxypseudobaptigenin + an oxidized [NADPH-hemoprotein reductase] + H2O (EC 1.14.14.89; RXN-3765)
   enzyme: 4'-methoxyisoflavone 2'-hydroxylase, encoded by AT1G66540, AT3G28740, AT4G37330, AT4G37370, AT4G37320
   enzyme: CYP81F4 monooxygenase, encoded by AT4G37410
- abieta-7,13-dien-18-ol + 2 reduced [NADPH-hemoprotein reductase] + 2 dioxygen => abieta-7,13-diene-18-oate + 2 oxidized [NADPH-hemoprotein reductase] + 3 H2O + H+ (EC 1.14.14.145; RXN-12799)
   enzyme: abieta-7,13-dien-18-ol hydroxylase, encoded by AT2G45510, AT2G44890, AT1G73340
- 19-hydroxycucurbitadienol + a reduced [NADPH-hemoprotein reductase] + dioxygen => 19,25-dihydroxycucurbitadienol + an oxidized [NADPH-hemoprotein reductase] + H2O (EC 1.14.14; RXN-23683)
   enzyme: enzyme, encoded by AT4G37310, AT5G10610
- a long-chain fatty acid + dioxygen + a reduced [NADPH-hemoprotein reductase] => an ω-hydroxy long-chain fatty acid + an oxidized [NADPH-hemoprotein reductase] + H2O (EC 1.14.14.80; RXN-16394)
   enzyme: Cytochrome P450 86A8, encoded by CYP86A8 (AT2G45970); evidence: PMID 11493698. Note: CYP86A8 hydroxylates fatty acids of various chain lengths, but the highest activity was observed with palmitate and oleate as substrates [PMID 11493698]. Arabidopsis mutants in CYP86A8 displayed defects in cuticle formation, which indicated a physiological role of CYP86A8 in cutin biosynthesis [PMID 11493698].
   enzyme: Cytochrome P450 86A2, encoded by CYP86A2 (AT4G00360); evidence: PMID 15241470, 17427946. Note: CYP86A2 is involved in cutin biosynthesis. The Arabidopsis CYP86A2 mutant plants had an altered leaf cuticle structure. Cutin content in inflorescence stems was reduced by 70% in the mutants, when compared to wild type plants [PMID 15241470]. Microsome fractions of insect cells expressing CYP86A2 was shown to hydroxylate oleate [PMID 17427946]. Palmitate was not tested as a substrate in the assay.
   enzyme: Cytochrome P450 94C1, encoded by CYP94C1 (AT2G27690); evidence: PMID 17868380. Note: The Arabidopsis enzyme was expressed in yeast. It had highest ω-hydroxylase activity with 9,10-epoxystearic acid, while also metabolized lauric acid (C12:0) and C18 unsaturated fatty acids. The enzyme activity with palmitic acid was low. When assayed with lauric acid, in addition to ω-hydroxylauric acid, a dicarboxylate derivative of lauric acid was detected after prolonged incubation. It indicates that CYP94C1 is capable of oxidizing fatty acids all the way to their dicarboxylate derivatives (so called ω-oxidation pathway).
   enzyme: Cytochrome P450 86A1, encoded by CYP86A1 (AT5G58860); located in endoplasmic reticulum; evidence: PMID 18544608, 9500987. Note: CYP86A1 is specifically expressed in roots and is involved in root suberin biosynthesis. Arabidopsis CYP86A1 mutants had a significant reduction of root suberin monomer contents, most notably omega-hydroxyacids of chain length C16 and C18, and alpha,omega-diacids with chain length C16-C20. Among the CYP86 and CYP94 fatty acid omega-hydroxylase subfamilies, CYP86A1 is so far the only one identified to be involved in suberin biosynthesis [PMID 18544608]. The catalytic activity of CYP86A1 was demonstrated in microsomes from yeast expressing the Arabidopsis gene [PMID 9500987]. CYP86A1 was clearly shown a fatty acid omega-hydroxylase that metabolized saturated and unsaturated mid to long chain fatty acids. The highest catalytic activity was found with palmitate, followed by oleate. Stearate, however, was not metabolized by CYP86A1.
   enzyme: long-chain fatty acid omega-monooxygenase, encoded by AT1G63710
   enzyme: Cytochrome P450 86A4, encoded by CYP86A4 (AT1G01600); evidence: PMID 19959665, 17427946. Note: CYP86A4 is highly expressed in flowers and is involved in cutin biosynthesis in flower tissues. Flower cutin monomer content of mutant plants had a 45-58% reduction in 16-hydroxypalmitate, 10,16-dihydroxypalmitate, and 1,16-hexadecanedioic acid [PMID 19959665]. Microsome fractions of insect cells expressing CYP86A4 was shown to hydroxylate oleate [PMID 17427946]. Palmitate was not tested as a substrate in the assay.
   enzyme: jasmonoyl-isoleucine-12-hydroxylase, encoded by CYP94B3 (AT3G48520); evidence: PMID 21516464. Note: CYP94B3 is a jasmonoyl-isoleucine-12-hydroxylase that catalyzes the formation of 12-hydroxyjasmonoyl-isoleucine (12-OH-JA-Ile) from jasmonoyl-isoleucine (JA-Ile). The enzymatic activity of this protein has been demonstrated by heterologous expression in yeast microsomes. Furthermore, a cyp94b3-1 Arabidopsis mutant accumulates elevated levels of JA-Ile and reduced levels of 12-OH-JA-Ile [PMID 21516464]. By reducing the levels of this the biologically active phytohormone, CYP94B3 attenuates the jasmonic acid signaling cascade. Notably, CYP94B3 transcript levels rise in response to wounding suggesting that CYP94B3 might be part of a negative feedback control pathway. In accordance with this model, plants over-expressing CYP94B3 have several phenotypes indicative of reduced jasmonic acid levels, such as reduced pollen viability, aberrant flower and silique development, and increased susceptibility to a generalist insect (Spodoptera exigua) [PMID 21516464]. However, 12-OH-JA-Ile can still promote some binding of COI1 to JAZ repressor proteins, which should activate the JA signaling cascade. These findings indicate that 12-OH-JA-Ile may play a complex role in mediating jasmonate-releated responses [PMID 21516464].
   enzyme: Cytochrome P450 704B1, encoded by CYP704B1 (AT1G69500); evidence: PMID 19700560. Note: The cDNA of CYP704B1 was expressed in yeast cells. The enzyme activity was demonstrated in an in vitro enzyme assay, where palmitate was transformed to 16-hydroxypalmitate. In addition to palmitate, CYP704B1 also acted on oleate, linoleate, α-linolenate and 9,10-epoxystearate. Laurate was a poor substrate. Phenolics such as cinnamate, p-coumarate, ferulate, sinapate and p-coumaroyl shikimate were not metabolized [PMID 19700560]. CYP704B1 had an anther-specific expression pattern and is highly coexpressed with CYP703A2, an in-chain fatty acid hydroxylase also involved in exine biosynthesis. CYP704B1 mutant plants have impaired pollen walls that lack a normal exine layer [PMID 19700560].
- protoheme + 3 dioxygen + 3 reduced [NADPH-hemoprotein reductase] + 2 H+ => (Z,Z)-biliverdin-IX α + Fe2+ + carbon monoxide + 3 oxidized [NADPH-hemoprotein reductase] + 3 H2O (EC 1.14.14.18; HEME-OXYGENASE-DECYCLIZING-RXN)
   enzyme: heme oxygenase (decyclizing), encoded by AT1G58300, AT2G26670, AT1G69720
   enzyme: heme oxygenase (biliverdin-producing), encoded by AT2G26550
- a flavanone + 2-oxoglutarate + dioxygen => a flavone + succinate + CO2 + H2O (EC 1.14.20.5; RXN-8000)
   enzyme: flavone synthase I, encoded by AT4G16330, AT2G36690, AT3G19010, AT3G19000
- (1E,2S)-2-methylbutanal oxime + a reduced [NADPH-hemoprotein reductase] + dioxygen => 2-hydroxy-2-methylbutanenitrile + an oxidized [NADPH-hemoprotein reductase] + 2 H2O (EC 1.14.14.41; RXN-14132)
   enzyme: AT5G25120, encoded by AT5G25120
- 7-deoxyloganate + dioxygen + a reduced [NADPH-hemoprotein reductase] => loganate + H2O + an oxidized [NADPH-hemoprotein reductase] (EC 1.14.14.85; RXN-4521)
   enzyme: 7-deoxyloganate 7-hydroxylase, encoded by AT3G14640, AT3G14690, AT3G14660, AT3G14650
- an isoflavone + a reduced [NADPH-hemoprotein reductase] + H+ + dioxygen => a 2'-hydroxyisoflavone + an oxidized [NADPH-hemoprotein reductase] + H2O (EC 1.14.14.90; RXN-11846)
   enzyme: isoflavone 2'-hydroxylase, encoded by AT1G66540, AT3G28740, AT4G37330, AT4G37370, AT4G37320, AT4G37360, AT4G37340
   enzyme: CYP81F4 monooxygenase, encoded by AT4G37410
- H+ + 2,6-dihydroxypyridine + dioxygen + NADH => H2O + NAD+ + 2,3,6-trihydroxypyridine (EC 1.14.13.10; 1.14.13.10-RXN)
   enzyme: 2,6-dihydroxypyridine 3-monooxygenase, encoded by AT5G11330
- an L-polyhomomethionine + dioxygen + a reduced [NADPH-hemoprotein reductase] => an (E)-ω-(methylsulfanyl)alkanal oxime + H2O + CO2 + an oxidized [NADPH-hemoprotein reductase] (EC 1.14.14.42; RXN-18175)
   enzyme: homomethionine N-monooxygenase, encoded by AT1G58260, AT1G79370
   enzyme: CYP79F2, encoded by AT1G16400.1
- (-)-yatein + 2-oxoglutarate + dioxygen => (-)-deoxypodophyllotoxin + succinate + CO2 + H2O (EC 1.14.20.8; RXN-16344)
   enzyme: (-)-deoxypodophyllotoxin synthase, encoded by AT4G03070, AT1G52810, AT1G80320, AT1G52800, AT1G52790, AT1G28030, AT1G15540, AT1G52820
- a fatty acid + dioxygen + NADPH + H+ => an ω-hydroxy fatty acid + NADP+ + H2O (EC 1.14.13; RXN-4464)
   enzyme: long-chain fatty acid ω-hydroxylase, encoded by CYP704B1 (AT1G69500); evidence: PMID 19700560. Note: The cDNA of CYP704B1 was expressed in yeast cells. The enzyme activity was demonstrated in an in vitro enzyme assay, where palmitate was transformed to 16-hydroxypalmitate. In addition to palmitate, CYP704B1 also acted on oleate, linoleate, α-linolenate and 9,10-epoxystearate. Laurate was a poor substrate. Phenolics such as cinnamate, p-coumarate, ferulate, sinapate and p-coumaroyl shikimate were not metabolized [PMID 19700560]. CYP704B1 had an anther-specific expression pattern and is highly coexpressed with CYP703A2, an in-chain fatty acid hydroxylase also involved in exine biosynthesis. CYP704B1 mutant plants have impaired pollen walls that lack a normal exine layer [PMID 19700560].
- 6-deoxocastasterone + dioxygen + a reduced [NADPH-hemoprotein reductase] => castasterone + H2O + an oxidized [NADPH-hemoprotein reductase] (EC 1.14.14.179; RXN-22828)
   enzyme: Cytochrome P450 85A2, encoded by CYP85A2 (AT3G30180); evidence: PMID 12529536, 18685225. Note: CYP85A2 is a multi-functional enzyme. First it was found to be a brassinosteroid C-6 oxidase [PMID 12529536]. Using a yeast transformation system, CYP85A2 was found to catalyze multiple steps in brassinosteroid biosynthesis, specifically C-6 oxidation of 6-deoxoteasterone to teasterone, 3-dehydro-6-deoxoteasterone to 3-dehydroteasterone, 6-deoxotyphasterol to typhasterol, and 6-deoxocastasterone to castasterone. CYP85A2 is a stronger C-6 oxidase than its homolog CYP85A1. In addition to be a brassinosteroid C-6 oxidase, CYP85A2 was shown to be a brassinolide synthase catalyzing the last lactonization step in brassinosteroid biosynthesis [PMID 16024588, 15710611]. In a most recent publication [PMID 18685225], CYP85A2 was found to be able to convert teasterone and typhasterol to 7-ox-teasterone and 7-ox-typhasterol respectively. It indicated that CYP85A2 also catalyzes lactonization reactions of teasterone and typhasterol. Both 7-ox-teasterone and 7-ox-typhasterol were detected in Arabidopsis and were found more active than teasterone and typhasterol on stimulating hypocotyl elongation.
   enzyme: Cytochrome P450 85A1, encoded by CYP85A1 (AT5G38970); evidence: PMID 11402205. Note: The biosynthesis of brassinosteroids is branched two parallel pathways, the early and late C-6 oxidation pathways according to the C-6 oxidation status of the compounds. In Arabidopsis, the C-6 oxidation of many brassinosteroids (but not all) is catalyzed by a steroid-6-oxidase encoded by the AtBR6Ox gene. This protein has characteristics of cytochrome P450 (consensus heme-binding sequence, N-terminal hydrophobic anchor-domain to the endoplasmic reticulum) and is designated CYP85A1 [PMID 11402205]. This steroid -6-oxidase has a broad substrate specificity and, when expressed in yeast, can catalyze the conversion of 6-deoxoteasterone to teasterone, 3-dehydro-6-deoxoteasterone to 3-dehydroteasterone, 6-deoxothyphasterol to typhasterol and 6-deoxocastasterone to castasterone [PMID 11402205]. At the time of this review the enzyme has not been purified.
- (6aR,11aR)-3,9-dihydroxypterocarpan + a reduced [NADPH-hemoprotein reductase] + dioxygen => (-)-glycinol + an oxidized [NADPH-hemoprotein reductase] + H2O (EC 1.14.14.93; RXN-4505)
   enzyme: 3,9-dihydroxypterocarpan 6a-monooxygenase, encoded by AT2G42250, AT5G06900
- a (2R,3S,4S)-leucoanthocyanidin + 2-oxoglutarate + dioxygen + H+ => an anthocyanidin with a 3-hydroxy group + succinate + CO2 + 2 H2O (EC 1.14.11.19; RXN-17677)
   enzyme: (2R,3S,4S)-leucoanthocyanidin dioxygenase, encoded by AT4G22880; evidence: PMID 9112784. Note: Cloned and characterized in [PMID 9112784] (cloning based on EST YAY780).
- ent-kaur-16-en-19-oate + dioxygen + a reduced [NADPH-hemoprotein reductase] => gibberellin A12 + H2O + an oxidized [NADPH-hemoprotein reductase] + H+ (EC 1.14.14.107; RXN-13189)
   enzyme: Ent-kaurenoic acid oxidase 1, encoded by KAO1 (AT1G05160); evidence: PMID 11172076. Note: The Arabidopsis KAO1 gene was expressed in yeast and shown to encode for an enzyme (KAO, ent-kaurenoic acid oxidase) catalyzing the three steps of the gibberellin biosynthesis pathway from ent-kaurenoic acid to GA12 [PMID 11172076]. Those three steps, involving the sequential triple hydroxylation at carbon positions C-7 and C-6, go as follows: KA to ent-7α-hydroxy kaurenoic acid (7OH-KA) (step1) to GA12-aldehyde (step2) to GA12 (step3). KAO1, heterologously expressed in yeast was shown to convert KA to 7OH-KA and GA12; GA12-aldehyde was not detected but, when used as a substrate, was converted to GA12 [PMID 11172076]. This C-7 enzyme belongs to the superfamily of CYP88A cytochrome P450s. The enzyme has not been purified to homogeneity for kinetic studies.
   enzyme: Ent-kaurenoic acid oxidase 2, encoded by KAO2 (AT2G32440); evidence: PMID 11172076. Note: The Arabidopsis KAO2 gene was expressed in yeast and shown to encode for an enzyme (KAO, ent-kaurenoic acid oxidase) catalyzing the three steps of the gibberellin biosynthesis pathway from ent-kaurenoic acid (KA) to GA12 [PMID 11172076]. Those three steps, involving the sequential triple hydroxylation at carbon positions C-7 and C-6, go as follows: KA to ent-7α-hydroxy kaurenoic acid (7OH-KA) (step1) to GA12-aldehyde (step2) to GA12 (step3). KAO2, heterologously expressed in yeast was shown to convert KA to 7OH-KA and GA12; GA12-aldehyde was not detected [PMID 11172076]. This C-7 oxidase belongs to the superfamily of CYP88A cytochrome P450s. The enzyme has not been purified to homogeneity for kinetic studies.
